An enzyme

Reaction
Elimination of alpha-sialyl groups in N-acetylneuraminic acid glycosides, releasing 2,7-anhydro-alpha-N-acetylneuraminate

The enzyme described above: anhydrosialidase
EC 4.2.2.15
Class: Lyases > Carbon-oxygen lyases > Acting on polysaccharides
Systematic name: glycoconjugate sialyl-lyase (2,7-cyclizing)
Also called: anhydroneuraminidase; sialglycoconjugate N-acylneuraminylhydrolase (2,7-cyclizing); sialidase L

Comment
Also acts on N-glycolylneuraminate glycosides. cf. EC 3.2.1.18 (exo-alpha-sialidase) and EC 3.2.1.129 (endo-alpha-sialidase).

History
EC 4.2.2.15 created 1992 as EC 3.2.1.138, transferred 2003 to EC 4.2.2.15

References
Li YT et al. A novel sialidase which releases 2,7-anhydro-alpha-N-acetylneuraminic acid from sialoglycoconjugates. J Biol Chem 265:21629-33 (1990) PMID:2254319
